2,3-didehydroadipoyl-CoA(5-) (Homo sapiens): relations recorded in HumanCyc
The pairs below are inferred automatically from reactions and complexes. Any citations are for those, not for the pair itself.

2,3-didehydroadipoyl-CoA(5-) is used to produce 3-oxo-5,6-dehydrosuberyl-CoA; coenzyme A(4-).
2,3-didehydroadipoyl-CoA(5-) reacts with acetyl-CoA(4-).